Organism: Bos taurus
Type: enzyme
General function: Energy production and conversion

Associated metabolites
Quinone

Protein: NADH:ubiquinone oxidoreductase (Complex I) iron-sulfur protein fraction 20 kDa polypeptide peptides T-4/T-7 (UniProt Q9T2T5, BMDBP00094)